an alpha-L-Fuc-(1->2)-beta-D-Gal-(1->4)-beta-D-Glc derivative + UDP-alpha-D-galactose = an alpha-D-Gal-(1->3)-[alpha-L-Fuc-(1->2)]-beta-D-Gal-(1->4)-beta-D-Glc derivative + UDP + H(+)
Rhea reaction RHEA:84743

Left side:
- an alpha-L-Fuc-(1->2)-beta-D-Gal-(1->4)-beta-D-Glc derivative [α-L-Fuc-(1→2)-β-D-Gal-(1→4)-β-D-Glc]: CHEBI:233964; formula C18H31O15R, charge 0; SMILES *O[C@@H]1O[C@H](CO)[C@@H](O[C@@H]2O[C@H](CO)[C@H](O)[C@H](O)[C@H]2O[C@@H]2O[C@@H](C)[C@@H](O)[C@@H](O)[C@@H]2O)[C@H](O)[C@H]1O
- UDP-alpha-D-galactose [UDP-α-D-galactose(2−)]: CHEBI:66914; formula C15H22N2O17P2, charge -2; SMILES O=c1ccn([C@@H]2O[C@H](COP(=O)([O-])OP(=O)([O-])O[C@H]3O[C@H](CO)[C@H](O)[C@H](O)[C@H]3O)[C@@H](O)[C@H]2O)c(=O)[nH]1
Right side:
- an alpha-D-Gal-(1->3)-[alpha-L-Fuc-(1->2)]-beta-D-Gal-(1->4)-beta-D-Glc derivative [α-D-Gal-(1→3)-[α-L-Fuc-(1→2)]-β-D-Gal-(1→4)-β-D-Glc]: CHEBI:233965; formula C24H41O20R, charge 0; SMILES *O[C@@H]1O[C@H](CO)[C@@H](O[C@@H]2O[C@H](CO)[C@H](O)[C@H](O[C@H]3O[C@H](CO)[C@H](O)[C@H](O)[C@H]3O)[C@H]2O[C@@H]2O[C@@H](C)[C@@H](O)[C@@H](O)[C@@H]2O)[C@H](O)[C@H]1O
- UDP [UDP(3−)]: CHEBI:58223; formula C9H11N2O12P2, charge -3; SMILES O=c1ccn([C@@H]2O[C@H](COP(=O)([O-])OP(=O)([O-])[O-])[C@@H](O)[C@H]2O)c(=O)[nH]1
- H(+) [hydron]: CHEBI:15378; formula H, charge 1; SMILES [H+]
Reaction SMILES (left to right): *O[C@@H]1O[C@H](CO)[C@@H](O[C@@H]2O[C@H](CO)[C@H](O)[C@H](O)[C@H]2O[C@@H]2O[C@@H](C)[C@@H](O)[C@@H](O)[C@@H]2O)[C@H](O)[C@H]1O.O=C1C=CN([C@@H]2O[C@H](COP(=O)([O-])OP(=O)([O-])O[C@H]3O[C@H](CO)[C@H](O)[C@H](O)[C@H]3O)[C@@H](O)[C@H]2O)C(=O)N1>>*O[C@@H]1O[C@H](CO)[C@@H](O[C@@H]2O[C@H](CO)[C@H](O)[C@H](O[C@H]3O[C@H](CO)[C@H](O)[C@H](O)[C@H]3O)[C@H]2O[C@@H]2O[C@@H](C)[C@@H](O)[C@@H](O)[C@@H]2O)[C@H](O)[C@H]1O.O=C1C=CN([C@@H]2O[C@H](COP(=O)([O-])OP(=O)([O-])[O-])[C@@H](O)[C@H]2O)C(=O)N1.[H+]
Status: approved, chemically balanced.
Gene Ontology function: GO:0004381 fucosylgalactoside 3-alpha-galactosyltransferase activity
Comment: Citation (not indexed by PubMed): DOI: 10.1021/acscatal.6b02755 J Ye, X Liu, P Peng, W Yi, X Chen, F Wang, H Cao (2016) Diversity-oriented enzymatic modular assembly of ABO histo-blood group antigens. ACS Catalysis, 6, 12, 8140-8144
Specific form of: an alpha-L-fucosyl-(1->2)-beta-D-galactosyl derivative + UDP-alpha-D-galactose = an alpha-D-galactosyl-(1->3)-[alpha-L-fucosyl-(1->2)]-beta-D-galactosyl derivative + UDP + H(+) (RHEA:14349)

Enzymes curated in Swiss-Prot (1 proteins, 1 organisms):
- Homo sapiens (Human): ABO, Histo-blood group ABO system transferase (P16442; physiological direction left-to-right; experimental)
